A mathematical model

Compartments: Endothelium (size 1) BTO:0001854

Species
- Arg: initial 100; fixed; CHEBI:29016
- Fe3+(enos): symbol Fe3__enos; initial 0.015; CHEBI:29034
- Fe3+_Arg: symbol Fe3__Arg; initial 0; CHEBI:29034; CHEBI:29016
- Fe2+: symbol Fe2; initial 0; CHEBI:29033
- Fe2+_Arg: symbol Fe2__Arg; initial 0; CHEBI:29016; CHEBI:29033
- Fe3+_NO: symbol Fe3__NO; initial 0; CHEBI:29034; CHEBI:16480
- NO: initial 0; CHEBI:16480
- Fe2+_NO: symbol Fe2__NO; initial 0; CHEBI:29033; CHEBI:16480
- Fe3+_NOHA: symbol Fe3__NOHA; initial 0; CHEBI:29034; CHEBI:47830
- NOHA: initial 0; CHEBI:47830
- Fe2+_NOHA: symbol Fe2__NOHA; initial 0; CHEBI:29033; CHEBI:47830
- O2: initial 150; fixed; CHEBI:15379
- Fe3+_O2-_Arg: symbol Fe3__O2__Arg; initial 0; CHEBI:15379; CHEBI:29016; CHEBI:29034
- Fe3+_O2-_NOHA: symbol Fe3__O2__NOHA; initial 0; CHEBI:15379; CHEBI:29034; CHEBI:47830
- Citrulline: initial 0; CHEBI:18211

Reactions
1. Fe3+_Arg synthesis: Arg + Fe3+(enos) <=> Fe3+_Arg
   rate = Endothelium * (k1 * Arg * Fe3__enos - k1_prime * Fe3__Arg)
2. Fe2+_Arg synthesis/dissociation: Arg + Fe2+ <=> Fe2+_Arg
   rate = Endothelium * (k4 * Arg * Fe2 - k4_prime * Fe2__Arg)
3. Arginine synthesis: (nothing) => Arg
   rate = Endothelium * Constant_flux__irreversible(S)
4. Fe2+ formation: Fe3+(enos) => Fe2+
   rate = Endothelium * k2 * Fe3__enos
5. Fe3+ and NO formation: Fe3+_NO => Fe3+(enos) + NO
   rate = Endothelium * k14 * Fe3__NO
6. Fe3+ formation: Fe2+_NO => Fe3+(enos)
   modifier: O2 (raises the rate)
   rate = Endothelium * function_for_modified_reactions(k13, O2, Fe2__NO)
7. Fe3+_NOHA formation/degradation: Fe3+_NOHA <=> Fe3+(enos) + NOHA
   rate = Endothelium * (k8 * Fe3__NOHA - k8_prime * Fe3__enos * NOHA)
8. Fe2+_Arg formation: Fe3+_Arg => Fe2+_Arg
   rate = Endothelium * k3 * Fe3__Arg
9. Fe2+_NOHA formation: Fe2+_NOHA <=> Fe2+ + NOHA
   rate = Endothelium * (k9 * Fe2__NOHA - k9_prime * Fe2 * NOHA)
10. Fe3+_O2-Arg formation with Oxygen activation: Fe2+_Arg => Fe3+_O2-_Arg
   modifier: O2 (raises the rate)
   rate = Endothelium * function_for_modified_reactions(k5, O2, Fe2__Arg)
11. Fe3+_O2-Arg degradation: Fe3+_O2-_Arg => Fe2+_Arg
   rate = Endothelium * k5_prime * Fe3__O2__Arg
12. Fe3+_NOHA synthesis: Fe3+_O2-_Arg => Fe3+_NOHA
   rate = Endothelium * k6 * Fe3__O2__Arg
13. Fe2+_NOHA synthesis: Fe3+_NOHA => Fe2+_NOHA
   rate = Endothelium * k7 * Fe3__NOHA
14. Fe3+_O2-_NOHA synthesis with Oxygen activation: Fe2+_NOHA => Fe3+_O2-_NOHA
   modifier: O2 (raises the rate)
   rate = Endothelium * function_for_modified_reactions(k10, O2, Fe2__NOHA)
15. Fe3+_NO and Citrulline synthesis: Fe3+_O2-_NOHA => Fe3+_NO + Citrulline
   rate = Endothelium * k11 * Fe3__O2__NOHA
16. Fe2+_NO synthesis: Fe3+_NO => Fe2+_NO
   rate = Endothelium * k12 * Fe3__NO
17. Fe3+_O2-_NOHA degradation: Fe3+_O2-_NOHA => Fe2+_NOHA
   rate = Endothelium * k10_prime * Fe3__O2__NOHA

Functions
- Constant_flux__irreversible(v) = v
- function_for_modified_reactions(k, modifier, substrate) = k * modifier * substrate

Parameters
k1 = 0.1; k1_prime = 0.1; k4 = 1.89; k4_prime = 11.4; S = 0; k2 = 0.91; k14 = 53.9; k13 = 0.033; k8 = 0.1; k8_prime = 0.1; k3 = 0.91; k9 = 11.4
k9_prime = 1.89; k5 = 2.58; k5_prime = 98; k6 = 12.6; k7 = 0.91; k10 = 3.33; k10_prime = 89.9; k11 = 29.4; k12 = 0.91

This is Chen2006 - Nitric Oxide Release from Endothelial Cells (BioModels BIOMD0000000676).

Publication: PMID 16864000
Annotated as: GO:0006809

Chen2006 - Nitric Oxide Release from Endothelial Cells
This model is described in the article:
Theoretical analysis of biochemical pathways of nitric oxide release from vascular endothelial cells.
Chen K, Popel AS.
Free Radic. Biol. Med. 2006 Aug; 41(4): 668-680
Abstract:
Vascular endothelium expressing endothelial nitric oxide synthase (eNOS) produces nitric oxide (NO), which has a number of important physiological functions in the microvasculature. The rate of NO production by the endothelium is a critical determinant of NO distribution in the vascular wall. We have analyzed the biochemical pathways of NO synthesis and formulated a model to estimate NO production by the microvascular endothelium under physiological conditions. The model quantifies the NO produced by eNOS based on the kinetics of NO synthesis and the availability of eNOS and its intracellular substrates. The predicted NO production from microvessels was in the range of 0.005-0.1 microM/s. This range of predicted values is in agreement with some experimental values but is much lower than other rates previously measured or estimated from experimental data with the help of mathematical modeling. Paradoxical discrepancies between the model predictions and previously reported results based on experimental measurements of NO concentration in the vicinity of the arteriolar wall suggest that NO can also be released through eNOS-independent mechanisms, such as catalysis by neuronal NOS (nNOS). We also used our model to test the sensitivity of NO production to substrate availability, eNOS concentration, and potential rate-limiting factors. The results indicated that the predicted low level of NO production can be attributed primarily to a low expression of eNOS in the microvascular endothelial cells.